Organism: Mycobacterium leprae (strain TN)

Sub-pathway: L-histidine from 5-phospho-alpha-D-ribose 1-diphosphate
Step 1 of 9: ATP phosphoribosyltransferase, gene hisG (ML1310), UniProt Q49776, EC 2.4.2.17
  1-(5-phospho-beta-D-ribosyl)-ATP + diphosphate = 5-phospho-alpha-D-ribose 1-diphosphate + ATP [RHEA:18473]
  Cofactors: Mg(2+)
  Regulation: Feedback inhibited by histidine.
  Location: Cytoplasm
Step 2 of 9: Phosphoribosyl-ATP pyrophosphatase, gene hisE (ML1309), UniProt Q49786, EC 3.6.1.31
  1-(5-phospho-beta-D-ribosyl)-ATP + H2O = 1-(5-phospho-beta-D-ribosyl)-5'-AMP + diphosphate + H(+) [RHEA:22828]
  Location: Cytoplasm
Step 3 of 9: Phosphoribosyl-AMP cyclohydrolase, gene hisI (ML1264), UniProt Q9X7C3, EC 3.5.4.19
  1-(5-phospho-beta-D-ribosyl)-5'-AMP + H2O = 1-(5-phospho-beta-D-ribosyl)-5-[(5-phospho-beta-D-ribosylamino)methylideneamino]imidazole-4-carboxamide [RHEA:20049]
  Cofactors: Mg(2+), Zn(2+)
  Location: Cytoplasm
  Evidence for the pathway: by sequence model
Step 4 of 9: Phosphoribosyl isomerase A, gene priA (ML1261), UniProt Q9CC56, EC 5.3.1.16, 5.3.1.24
  1-(5-phospho-beta-D-ribosyl)-5-[(5-phospho-beta-D-ribosylamino)methylideneamino]imidazole-4-carboxamide = 5-[(5-phospho-1-deoxy-D-ribulos-1-ylimino)methylamino]-1-(5-phospho-beta-D-ribosyl)imidazole-4-carboxamide [RHEA:15469]
  N-(5-phospho-beta-D-ribosyl)anthranilate = 1-(2-carboxyphenylamino)-1-deoxy-D-ribulose 5-phosphate [RHEA:21540]
  Location: Cytoplasm
Step 5 of 9: Imidazole glycerol phosphate synthase subunit HisF, gene hisF (ML1263), UniProt Q9X7C2, EC 4.3.2.10
  5-[(5-phospho-1-deoxy-D-ribulos-1-ylimino)methylamino]-1-(5-phospho-beta-D-ribosyl)imidazole-4-carboxamide + L-glutamine = D-erythro-1-(imidazol-4-yl)glycerol 3-phosphate + 5-amino-1-(5-phospho-beta-D-ribosyl)imidazole-4-carboxamide + L-glutamate + H(+) [RHEA:24793]
  Location: Cytoplasm
Step 5 of 9: Imidazole glycerol phosphate synthase subunit HisH, gene hisH (ML1260), UniProt Q9X7C0, EC 4.3.2.10, 3.5.1.2
  5-[(5-phospho-1-deoxy-D-ribulos-1-ylimino)methylamino]-1-(5-phospho-beta-D-ribosyl)imidazole-4-carboxamide + L-glutamine = D-erythro-1-(imidazol-4-yl)glycerol 3-phosphate + 5-amino-1-(5-phospho-beta-D-ribosyl)imidazole-4-carboxamide + L-glutamate + H(+) [RHEA:24793]
  L-glutamine + H2O = L-glutamate + NH4(+) [RHEA:15889]
  Location: Cytoplasm
  Function: IGPS catalyzes the conversion of PRFAR and glutamine to IGP, AICAR and glutamate. The HisH subunit catalyzes the hydrolysis of glutamine to glutamate and ammonia as part of the synthesis of IGP and AICAR. The resulting ammonia molecule is channeled to the active site of HisF (By similarity).
Step 6 of 9: Imidazoleglycerol-phosphate dehydratase, gene hisB (ML1259), UniProt Q9X7B9, EC 4.2.1.19
  D-erythro-1-(imidazol-4-yl)glycerol 3-phosphate = 3-(imidazol-4-yl)-2-oxopropyl phosphate + H2O [RHEA:11040]
  Location: Cytoplasm
  Evidence for the pathway: by sequence model
Step 7 of 9: Histidinol-phosphate aminotransferase, gene hisC (ML1258), UniProt Q9X7B8, EC 2.6.1.9
  L-histidinol phosphate + 2-oxoglutarate = 3-(imidazol-4-yl)-2-oxopropyl phosphate + L-glutamate [RHEA:23744]
  Cofactors: pyridoxal 5'-phosphate
  Evidence for the pathway: by sequence model
Step 9 of 9: Histidinol dehydrogenase, gene hisD (ML1257), UniProt Q9CC57, EC 1.1.1.23
  L-histidinol + 2 NAD(+) + H2O = L-histidine + 2 NADH + 3 H(+) [RHEA:20641]
  Cofactors: Zn(2+)

Pathway: L-histidine biosynthesis (amino-acid biosynthesis) in Mycobacterium leprae (strain TN).
